Type: metabolite

Targets:
- GPR35 [GPR35] (agonist; pEC50 7.3-7.5; human; PMID 20361937)
- LPA1 receptor [LPAR1] (agonist; pEC50 6.7; human; PMID 10922489)
- LPA2 receptor [LPAR2] (agonist; pEC50 8.0; human; PMID 10922489)
- LPA3 receptor [LPAR3] (agonist; pEC50 8.0; human; PMID 10922489)

Ligand: 2-oleoyl-LPA